MNXR155352: Oxidation of methyl-hydroxy-gliclazide to carboxy-gliclazide in hepatocytes

Reaction: N-[[(hexahydrocyclopenta[c]pyrrol-2(1H)-yl)amino]carbonyl]-4-(hydroxymethyl)-Benzenesulfonamide + O2 = Carboxy-gliclazide + H2O
Mass and charge balanced.
Compounds:
- N-[[(hexahydrocyclopenta[c]pyrrol-2(1H)-yl)amino]carbonyl]-4-(hydroxymethyl)-Benzenesulfonamide (MNXM128034; chebi:188229), C15H21N3O4S, charge 0, SMILES O=C(NN1CC2CCCC2C1)NS(=O)(=O)C1=CC=C(CO)C=C1
- O2 (MNXM735438; chebi:15379), O2, charge 0, SMILES O=O
- Carboxy-gliclazide (MNXM744664; biggM:crglz), C15H19N3O5S, charge 0, SMILES O=C(NN1CC2CCCC2C1)NS(=O)(=O)C1=CC=C(C(=O)O)C=C1
- H2O (WATER; mnx:WATER), H2O, charge 0, SMILES [H]O[H]

The same reaction in each source database:
- BiGG CRGLZhr (Oxidation of methyl-hydroxy-gliclazide to carboxy-gliclazide in hepatocytes): H2O H2O + H+ + Carboxy-gliclazide = O2 O2 + Methyl-hydroxy-gliclazide
